10-methylideneoctadecanoate (cpd48233) in ModelSEED biochemistry

formula C19H35O2, charge -1, mass 295.484; SMILES C=C(CCCCCCCC)CCCCCCCCC(=O)[O-]; InChIKey WLVDYCRJAOTRPO-UHFFFAOYSA-M

Synonyms: 10-methylideneoctadecanoic acid

MetaCyc CPD-23508

Formed in:
- S-Adenosyl-L-methionine + Oleate => S-Adenosyl-homocysteine + H+ + 10-methylideneoctadecanoate (rxn59854)
Consumed in:
- NADPH + H+ + 10-methylideneoctadecanoate => NADP + Tuberculostearic acid (rxn60624)